Pathway figure: Polyol pathway induces oxidative stress through several mechanisms
Paper: The Impact of Diabetes Mellitus‐Related Oxidative Stress on Male Fertility: A Review. Simon Mwaringa Dena, et al. J Diabetes. 2025 Oct;17(10). PMC12542312, F1

Caption: The polyol pathway induces oxidative stress through several mechanisms. AR competes with GR for the cofactor NADPH, reducing its availability for GR and leading to decreased levels of GSH, weakening the cell's antioxidant defenses. SDH activity converts sorbitol to fructose, generating NADH. Elevated NADH activates NADH oxidase (Nox), resulting in the production of ROS. Fructose metabolism produces fructose‐6‐phosphate as an intermediate, promoting AGE formation, collectively contributing to oxidative stress and tissue damage. Aldose reductase (AR), sorbitol dehydrogenase (SDH), nicotinamide adenine dinucleotide (NAD+), glutathione (GSH), glutathione disulfide (GSSG), nicotinamide adenine dinucleotide oxidase (Nox), nicotinamide adenine dinucleotide phosphate (NADPH)
